Synthetic lethal interaction between PARP and BRCA and the mechanisms of PARP inhibitor
Synthetic Lethality‐Based Targets and Their Exploration in Tumour Combination Strategies. Lingya Wu, et al. J Cell Mol Med. 2025 Aug;29(16). PMC12381573, F2

The synthetic lethal interaction between PARP and BRCA and the mechanisms of PARP inhibitor. Single‐strand breaks (SSBs) caused by various DNA‐damaging factors are typically repaired by PARP‐1. Upon binding to the damage site, PARP‐1 becomes activated. Once activated, PARP‐1 utilises NAD+ as a substrate to synthesise poly(ADP‐ribose) chains, resulting in structural modifications of nuclear protein receptors. This activity also facilitates the recruitment of downstream DNA repair proteins, such as x‐ray cross‐complementing group 1 (XRCC1). XRCC1, in turn, attracts DNA polymerase β (Polβ) and DNA ligase III (LIG3) to repair the DNA damage. The application of PARP inhibitors disrupts this repair pathway, leading to the accumulation of unrepaired SSBs, which can subsequently progress into double‐strand breaks (DSBs). In cells with a proficient homologous recombination repair (HRR) pathway, these DSBs can be effectively repaired. However, in BRCA‐deficient cells, the HRR pathway is compromised. Consequently, these cells rely on error‐prone non‐homologous end joining (NHEJ) for DNA repair, which ultimately results in genomic instability and cell death. Created with BioRender.com

Possible Homo sapiens genes, matched automatically to the figure's text: PARP1, LIG3, XRCC1, CAT, AMT
